Pathway figure: 7,8-Dihydroxyflavone (7,8-DHF) exerts dual regulation of bone remodeling
Paper: 7,8-Dihydroxyflavone modulates bone formation and resorption and ameliorates ovariectomy-induced osteoporosis. Fan Xue, et al. eLife. 2021;10:e64872. PMC8285109, F7
Text mining of the figure suggests these Homo sapiens genes: ALPP, ATHS, SLPI, CCL27, ATRNL1, PDLIM3, NAT10, ASRGL1, DMD, BEST1, FOS, ADAMTS5, MMP9, ACP5, CD40LG, TRAF2, TRRAP, TDRD7, SCYL1

Caption: 7,8-DHF promotes osteoblastic proliferation and differentiation through the TrkB-Wnt/β-catenin signaling pathway and inhibits osteoclastogenesis at the same time in vitro. Furthermore, 7,8-DHF improves bone mass, trabecular microarchitecture, tibial biomechanical properties, and bone biochemical indexes in vivo as indicated in an ovariectomy (OVX)-induced osteoporosis rat model.
